Guca1b (MGI:MGI:1194489)
Organism: Mus musculus
Type: Gene Ontology causal activity model

Annotated activities:
- Guca1b has calcium sensitive guanylate cyclase activator activity [direct assay: PMID 11493703]
- Guca1b has guanylate cyclase regulator activity [genetic interaction: PMID 15336959]
- Guca1b acts causally upstream of or within obsolete regulation of guanylate cyclase activity [genetic interaction: PMID 15336959]
- Guca1b acts causally upstream of or within phototransduction [mutant phenotype: PMID 11493703]
- Guca1b acts causally upstream of or within visual perception [mutant phenotype: PMID 11493703]
Other statements:
- Guca1b (located in photoreceptor outer segment (part of retina)) [direct assay: PMID 22183407]